A drug

Properties
Formula: C13H14N2O. C4H4O4
Exact mass: 330.1216
Mol weight: 330.33

Efficacy
Nootropic, Acetylcholinesterase inhibitor

Targets
ACHE

Pathways of the targets
Cholinergic synapse (hsa04725)

Class
Neuropsychiatric agent
DG01595  Cholinesterase inhibitor
DG01593  Acetylcholinesterase inhibitor

This drug is Velnacrine maleate (USAN).
KEGG drug D06288
Also called: Mentane (TN)

Classification
Drug groups > Neuropsychiatric agent > DG01595  Cholinesterase inhibitor > DG01593  Acetylcholinesterase inhibitor
Target-based classification of drugs > Enzymes > Hydrolases (EC3) > Carboxylic-ester hydrolases > ACHE

Comment
Acridine derivative

Cross-references
CAS: 118909-22-1
PubChem: 47207945
LigandBox: D06288
J-GLOBAL: J519.875E
